Ortholog: repressor LexA
KEGG ortholog K01356
Symbol: lexA
EC: 3.4.21.88

## Functional classification
- KEGG Orthology (KO) > Brite Hierarchies > Protein families: metabolism > Peptidases and inhibitors
- KEGG Orthology (KO) > Brite Hierarchies > Protein families: genetic information processing > DNA repair and recombination proteins
- Enzymes > 3. Hydrolases > 3.4  Acting on peptide bonds (peptidases) > 3.4.21  Serine endopeptidases > 3.4.21.88  repressor LexA
- Peptidases and inhibitors > Serine peptidases > Family S24: LexA family
- DNA repair and recombination proteins > Prokaryotic type > TLS (translesion DNA synthesis) factors > Other SOS response factors

## Genes in model organisms
- Escherichia coli K-12 MG1655: lexA
- Bacillus subtilis subsp. subtilis 168: lexA
- Mycobacterium tuberculosis H37Rv: lexA
- Pseudomonas aeruginosa PAO1: lexA
- Synechocystis sp. PCC 6803: lexA

## Cross-references
- COG: COG1974

## References
- Brent R and Ptashne M. Mechanism of action of the lexA gene product. Proc Natl Acad Sci U S A 78:4204-8 (1981) PMID:7027256
